ERBB2 (Homo sapiens): relations recorded in Comparative Toxicogenomics Database
This database curates links between chemicals and genes. Its gene-to-gene pairs are inferred by rule, often only because both genes are linked to the same chemical, so the cited papers may not show a direct effect.

ERBB2 changes the state of AK1 [PMID 25866362]; AKT1 [PMID 1374684, 1381348, 2466336, 2833705, 7543144, 7624799 and 118 more]; CDH1 [PMID 31773452]; CXCL8 [PMID 33396024]; EGF [PMID 31773452]; EIF4EBP1 [PMID 20453058]; FOXO1 [PMID 20453058]; GSK3B [PMID 20453058]; JUN [PMID 25221644]; MAPK1 [PMID 1313429, 1330321, 1708307, 3919143, 7683662, 7750573 and 108 more]; MAPK3 [PMID 1313429, 1330321, 1708307, 3919143, 7683662, 7750573 and 108 more]; PARP1 [PMID 20453058]; PTK2 [PMID 1313429, 1708307, 3919143, 7683662, 7750573, 8125934 and 35 more]; RPS6 [PMID 20453058]; RPS6KB1 [PMID 20453058]; TGFA [PMID 31773452].
ERBB2 controls expression of ABCG2; ATG5 [PMID 25221644]; CCND1 [PMID 25221644, 31773452, 32890875, 33396024]; CD44 [PMID 33396024]; CDH1 [PMID 31773452, 33396024]; CDKN1A [PMID 15734884]; CFTR [PMID 25221644]; CXCL8 [PMID 33396024]; GSN; HIF1A [PMID 32890875]; IL6 [PMID 31773452]; MCM7 [PMID 25221644]; NDRG1 [PMID 31773452]; PCNA [PMID 31773452, 32890875, 33396024]; PTGS2 [PMID 31773452, 32890875]; SNAI1 [PMID 33396024]; SNAI2 [PMID 33396024]; TWIST1 [PMID 33396024]; VEGFA [PMID 32890875]; VIM [PMID 33396024].
ERBB2 has its expression controlled by BBC3 [PMID 35022897]; CBL [PMID 30733293]; CXCL8 [PMID 33396024]; ILK [PMID 21823616]; INS [PMID 28628672]; NOG [PMID 27188386]; PA2G4 [PMID 20379846]; PIN1 [PMID 20479004].
ERBB2 has its state changed by A2M [PMID 18655187, 25720493]; ABCB1 [PMID 15112361, 18655187]; ADIPOQ [PMID 18655187, 29991592]; AGL [PMID 18655187, 24700805]; AHR [PMID 8738555, 18655187]; CXCL8 [PMID 33396024]; DEK [PMID 18655187, 28558019]; EGF [PMID 1688559, 1706616, 2022652, 2543678, 7478576, 7556068 and 29 more]; EGFR [PMID 14660651, 18655187, 19625624, 25081058]; ESR1 [PMID 18655187, 31520823]; FAM66C [PMID 18655187, 34418280]; FGF21 [PMID 15902306, 18655187]; G3BP1 [PMID 18655187, 35945655]; HNF1B [PMID 18655187, 32623698]; HSP90AA1 [PMID 1688559, 1706616, 2022652, 2543678, 7478576, 7556068 and 25 more]; HSPA5 [PMID 18655187, 25720493]; IGF1 [PMID 18655187, 29330302]; IL6 [PMID 30137596]; INS [PMID 2173694, 3511099, 7956951, 8725009, 8895337, 9589670 and 31 more]; KCND2 [PMID 18655187, 34418280]; LPL [PMID 18655187, 20628023]; MIR23B [PMID 18655187, 34418280]; NAT2 [PMID 18655187]; NDRG1 [PMID 30137596]; NR0B2 [PMID 18655187, 22062806].
ERBB2 has its state changed by NR1I2 [PMID 18655187, 24204015, 26616219]; NRG1 [PMID 1688559, 1706616, 2022652, 2543678, 7478576, 7556068 and 25 more]; NUPR1 [PMID 16822955, 18655187]; PKM [PMID 18655187, 22574221]; PON2 [PMID 16185677, 18655187]; PPARA [PMID 18655187, 20404010]; PPARG [PMID 18655187, 32623698]; RBP4 [PMID 18655187, 31228551]; RETN [PMID 14671216, 18655187]; RNASEL [PMID 18655187, 24651439]; SGK2 [PMID 18655187, 24204015]; SLC22A1 [PMID 18655187, 24947867]; SLC2A1 [PMID 2173694, 18655187, 21265952, 23396969, 23615963]; SLC5A1 [PMID 18655187, 23927891]; SLCO1A2 [PMID 18655187, 24947867]; SLCO1B1 [PMID 18655187, 24947867]; SLCO1B3 [PMID 18655187, 24947867]; SLCO2A1 [PMID 18655187, 24947867]; SLCO2B1 [PMID 18655187, 24947867]; SLCO5A1 [PMID 18655187, 24947867]; ST13 [PMID 18655187]; TGFA [PMID 30137596]; TNF [PMID 7956951, 16483873, 18655187, 20943792, 29991592]; YWHAZ [PMID 18655187, 35945655].
ERBB2 is affected by (+)-Tetrandrine [PMID 31934280]; (-)-epigallocatechin 3-gallate [PMID 18618485]; 1,1,1-Trichloro-2-(o-chlorophenyl)-2-(p-chlorophenyl)ethane [PMID 9443065, 11222871]; 17beta-estradiol [PMID 15072547, 16393665, 16488535, 17555868, 17640349, 26921789 and 2 more]; 2,3,7,8-tetrachlorodibenzodioxine [PMID 11162886, 17555868, 21215274, 22298810, 22574217, 26238291 and 1 more]; 2-deoxy-D-glucose [PMID 18655187]; 3,3'-diindolylmethane [PMID 16580691]; 3-Nitrobenzanthrone [PMID 34036453]; 3-isobutyl-1-methyl-7H-xanthine [PMID 28628672]; 4-hydroxynon-2-enal [PMID 12419474]; 4-nonylphenol [PMID 16393665]; 5-fluorouracil [PMID 15205334, 15737843, 17918158, 19885610]; Arsenic [PMID 32525701, 33396024]; Benzo[k]fluoranthene [PMID 21635667]; CGP 52608 [PMID 28238834]; Cruentaren A [PMID 24450340]; DDT [PMID 9070211]; Delta(9)-tetrahydrocannabinol [PMID 30733293]; Glucose [PMID 18655187]; Heptachlor epoxide [PMID 11222871]; Indeno[1,2,3-cd]pyrene [PMID 21635667]; LY294002 [PMID 12439862, 21712253, 30205135]; Lactic Acid [PMID 30851411]; N(alpha)-methyl-L-tryptophan [PMID 31054353]; N-acetylcysteamine [PMID 20058253].
ERBB2 is affected by N-benzyloxycarbonyl-L-leucyl-L-leucyl-L-leucinal [PMID 18655187, 20332299, 31806706, 33325633, 34291863]; N-methyl-N'-nitro-N-nitrosoguanidine [PMID 12634122]; Resveratrol [PMID 15688416, 16488535, 19167446, 20729295, 25448084]; Rhein [PMID 21457705]; SB 203580 [PMID 33396024]; SR 144528 [PMID 30733293]; Selenium [PMID 19244175]; U0126 [PMID 32890875, 33396024]; Vitamin E [PMID 19244175]; acetylsalicylic acid [PMID 19424877, 20457246]; acrolein [PMID 32699268]; acrylamide [PMID 10753475]; afimoxifene [PMID 12439862, 15072547, 21233418]; all-trans-retinoic acid [PMID 16752155, 21934132]; alpha-pinene [PMID 32699268]; alvespimycin [PMID 24784839]; amiloride [PMID 16059913]; anthra[1,9-cd]pyrazol-6(2H)-one [PMID 33396024]; antineoplastic agent [PMID 23125191]; apigenin [PMID 19885610]; arsenite(3-) [PMID 31646340, 31773452, 31934280]; baicalein [PMID 36988316]; benzo[a]pyrene [PMID 16269432, 22316170, 26238291, 27901495, 32717239]; benzophenanthridine [PMID 23117580]; berberine [PMID 33325633].
ERBB2 is affected by beta-hexachlorocyclohexane [PMID 9443065, 11222871, 12439862, 12948864]; beta-naphthoflavone [PMID 32858204]; bifenthrin; bisdemethoxycurcumin [PMID 34291863]; bisphenol A [PMID 25181051, 29275510, 30903817, 32156529, 32353937]; bisphenol F [PMID 28628672, 31601247]; bortezomib [PMID 20701607]; butanal [PMID 26079696]; cadmium atom [PMID 31646340]; caffeine [PMID 35688186]; canertinib [PMID 1688559, 1706616, 2022652, 2543678, 7478576, 7556068 and 24 more]; cannabidiol [PMID 32992648]; capsaicin [PMID 19502594, 19855437]; carbamazepine [PMID 16965676, 17147113]; chloroquine [PMID 20056314, 20332299]; chlorothalonil [PMID 11222871]; chromium(6+) [PMID 18053681]; cisplatin [PMID 15737843, 27392435, 30871063]; cobalt dichloride [PMID 19376846]; copper(II) oxide [PMID 22077320]; copper(II) sulfate [PMID 19549813]; cordycepin [PMID 33948356]; coumarin [PMID 35688186]; coumestrol [PMID 19167446]; crocidolite asbestos [PMID 15626777].
ERBB2 is affected by curcumin [PMID 17041101, 17918158, 18719366, 25866362, 26409325, 34291863]; cycloheximide [PMID 15072547, 15228094, 20379846, 25866362]; cyclosporin A [PMID 20106945, 25562108, 27989131]; cyhalothrin; delphinidin [PMID 18618485]; demethoxycurcumin [PMID 34291863]; dexamethasone [PMID 28628672]; dibenz[a,h]anthracene [PMID 16269432]; dioxygen [PMID 32992648]; dorsomorphin [PMID 27188386]; doxorubicin [PMID 15205334, 29803840]; dutasteride [PMID 17636412]; endosulfan [PMID 29391264, 30090376]; estrogen [PMID 21233418]; ethyl trans-caffeate [PMID 24892518]; etoposide [PMID 15228094]; fisetin [PMID 30431692]; fludioxonil; fluorotelomer alcohol [PMID 16393665]; fluvalinate; formaldehyde [PMID 36534342]; fulvestrant [PMID 15072547, 31601247, 31646340]; gefitinib [PMID 16243822, 17898861]; geldanamycin [PMID 8617772, 11071886, 17959518, 18655187, 24450340]; genistein [PMID 33396024].
ERBB2 is affected by hydrogen peroxide [PMID 12419474, 20044591]; hydroquinone [PMID 22245671]; indometacin [PMID 28628672]; iron(2+) sulfate (anhydrous) [PMID 18655187]; kahweol [PMID 30205135]; lactacystin [PMID 30733293]; lapatinib [PMID 15665275, 16091755, 17192538, 19509167, 20197467, 20549698 and 2 more]; lead(0) [PMID 19921347]; lignan [PMID 15897583]; lithium chloride [PMID 33396024]; masoprocol [PMID 18645000]; mechlorethamine [PMID 17932452]; methotrexate [PMID 21678067]; methylarsonous acid [PMID 17093206]; nitrogen mustard [PMID 16417271]; orlistat [PMID 15870086]; ozone [PMID 22196529, 32699268, 32992648]; paclitaxel [PMID 16580691]; palmatine; paracetamol [PMID 21420995]; peptide nucleic acid [PMID 16417271]; perfluorooctanoic acid [PMID 26879310]; permethrin [PMID 11222871]; phenylmercury acetate [PMID 26272509, 27188386]; phorbol 13-acetate 12-myristate [PMID 20479004].
ERBB2 is affected by platycodin D [PMID 27897231]; quercetin [PMID 12888923, 14715546, 15741050, 18655187]; quinazolines [PMID 10753475]; reparixin [PMID 33396024]; rigosertib [PMID 25472472]; romidepsin [PMID 15014036]; silicon dioxide [PMID 25895662]; sodium arsenite [PMID 11241755, 15734884, 17384772, 20043101, 30137596, 32599262 and 1 more]; sulindac sulfide [PMID 20332299]; sulindac sulfone [PMID 20332299]; tamoxifen [PMID 17157789, 21138602]; tanespimycin [PMID 16061882, 24784839, 34291863]; temozolomide [PMID 31758290]; tephrosin [PMID 20056314]; tert-butyl hydroperoxide [PMID 15336504]; tetraphene [PMID 21635667]; tyrphostin AG 1478 [PMID 18618485]; urethane [PMID 28818685]; valproic acid [PMID 23179753, 25979313, 28001369, 29154799]; volatile organic compound [PMID 32699268]; vorinostat [PMID 16144943, 17218635, 27188386].
ERBB2 is in a complex with CNR2; EGFR [PMID 10805725]; ERBB3; HSP90AA1; HSP90B1; RORA; ST13.